MNXR150248: acyl-phosphate:D-mannose phosphotransferase

Reaction: D-mannose (MNXM1364107) + an acyl phosphate (MNXM1999) = alpha-D-mannose 6-phosphate (MNXM1364108) + Carboxylate (MNXM739615)
Not balanced or not checked.
Compounds:
- D-mannose (MNXM1364107; chebi:4208), C6H12O6, charge 0, SMILES OC[C@H]1OC(O)[C@@H](O)[C@@H](O)[C@@H]1O
- an acyl phosphate (MNXM1999; chebi:59918), CO5P*, charge -2, SMILES [*]C(=O)OP(=O)([O-])[O-]
- alpha-D-mannose 6-phosphate (MNXM1364108; chebi:60332), C6H11O9P, charge -2, SMILES O=P([O-])([O-])OC[C@H]1O[C@H](O)[C@@H](O)[C@@H](O)[C@@H]1O
- Carboxylate (MNXM739615; keggC:C00060), CO2*, charge -1, SMILES [*]C(=O)[O-]
EC numbers: 2.7.1.61 (acyl-phosphate--hexose phosphotransferase)

The same reaction in each source database:
- KEGG R08405 (acyl-phosphate:D-mannose phosphotransferase): Acyl phosphate + D-Mannose <=> Carboxylate + D-Mannose 6-phosphate
